# test1234 (PW064721)

Organism: Homo sapiens
Category: Drug Action

## Proteins
5'-nucleotidase (NT5E, P21589)

## Compounds and other labels in the diagram
tRNA(Ala)